Organism: Homo sapiens
Source: DEPOD

Protein substrates and sites (1):
- CDK1 (cyclin dependent kinase 1): Tyr-15 [Thr-14, Tyr-15] IGEGTyGVVYK (in vitro); PMID 1312880

Phosphatase: CDC25C (cell division cycle 25C)
